A pathway curated in 2 organisms.

Members:
- Cytochrome P450 family protein EryCII, 1 protein
- 3-alpha-mycarosylerythronolide B desosaminyl transferase (EC 2.4.1.278), 1 protein: 3-O-alpha-L-mycarosylerythronolide B + dTDP-alpha-D-desosamine = erythromycin D + dTDP + H(+)
- 6-deoxyerythronolide B hydroxylase (EC 1.14.15.35), 1 protein: 6-deoxyerythronolide B + 2 reduced [2Fe-2S]-[ferredoxin] + O2 + 2 H(+) = erythronolide B + 2 oxidized [2Fe-2S]-[ferredoxin] + H2O
- Erythromycin 3''-O-methyltransferase (EC 2.1.1.254), 1 protein: erythromycin C + S-adenosyl-L-methionine = erythromycin A + S-adenosyl-L-homocysteine + H(+); erythromycin D + S-adenosyl-L-methionine = erythromycin B + S-adenosyl-L-homocysteine + H(+)
- Erythromycin C-12 hydroxylase (EC 1.14.13.154), 1 protein: erythromycin D + NADPH + O2 + H(+) = erythromycin C + NADP(+) + H2O
- Erythronolide synthase EryA1 (EC 2.3.1.94), 1 protein: 6 (S)-methylmalonyl-CoA + propanoyl-CoA + 6 NADPH + 12 H(+) = 6-deoxyerythronolide B + 6 CO2 + 6 NADP(+) + 7 CoA + H2O
- Erythronolide synthase EryA2 (EC 2.3.1.94), 1 protein: 6 (S)-methylmalonyl-CoA + propanoyl-CoA + 6 NADPH + 12 H(+) = 6-deoxyerythronolide B + 6 CO2 + 6 NADP(+) + 7 CoA + H2O
- Erythronolide synthase EryA3 (EC 2.3.1.94), 1 protein: 6 (S)-methylmalonyl-CoA + propanoyl-CoA + 6 NADPH + 12 H(+) = 6-deoxyerythronolide B + 6 CO2 + 6 NADP(+) + 7 CoA + H2O

Pathway: erythromycin biosynthesis (antibiotic biosynthesis).
